Ortholog: microRNA 370
KEGG ortholog K17153
Symbol: MIR370

## Functional classification
  KEGG Orthology (KO) > Brite Hierarchies > Protein families: signaling and cellular processes > Exosome
  KEGG Orthology (KO) > Brite Hierarchies > RNA family > Non-coding RNAs
  Exosome > Exosomal RNA > Exosomal RNA of ovarian cancer cells
  Non-coding RNAs > Small non-coding RNA > Micro RNA

## Genes in model organisms
  Homo sapiens (human): MIR370
  Mus musculus (house mouse): Mir370
  Rattus norvegicus (rat): Mir370

## References
  An F et al. Silencing of miR-370 in human cholangiocarcinoma by allelic loss and interleukin-6 induced maternal to paternal epigenotype switch. PLoS One 7:e45606 (2012) PMID:23110045
